2-ethylhexyldiphenylphosphate
Homo sapiens, Comparative Toxicogenomics Database, MeSH C018535

2-ethylhexyldiphenylphosphate results in decreased expression of protein:
- CGA, HLA-G, MKI67, TFRC, TP63 (PMID 35503735)
- CDX2, POU5F1, TFAP2A (PMID 37027338)

2-ethylhexyldiphenylphosphate results in increased expression of mRNA:
- BAX, CDKN1A, GADD45B, MDM2, TP53 (PMID 30981936)
- HSD3B1, MUC1 (PMID 28282128)

2-ethylhexyldiphenylphosphate results in decreased expression of mRNA:
- CMTM7, MBP (PMID 33969458)
- DST (PMID 37027338)
- PAPPA (PMID 28282128)

2-ethylhexyldiphenylphosphate results in decreased phosphorylation of protein:
- AKT1, IGF1R (PMID 35503735)
- PTK2 (PMID 37027338)

2-ethylhexyldiphenylphosphate binds to protein:
- IGF1R (PMID 35503735)
- ITGB1 (PMID 37027338)

2-ethylhexyldiphenylphosphate results in decreased activity of protein:
- CES1 (PMID 31268531)

2-ethylhexyldiphenylphosphate affects the phosphorylation of protein:
- MYL9 (PMID 37027338)

2-ethylhexyldiphenylphosphate results in increased activity of protein:
- PPARG (PMID 28282128)

Interactions in context:
- [tris(2-butoxyethyl) phosphate co-treated with tri-(2-chloroisopropyl)phosphate co-treated with tris(1,3-dichloro-2-propyl)phosphate co-treated with santicizer 148 co-treated with 2-ethylhexyldiphenylphosphate co-treated with tributyl phosphate] results in increased expression of CYP11A1 mRNA (PMID 38603619)
- [tris(2-butoxyethyl) phosphate co-treated with tri-(2-chloroisopropyl)phosphate co-treated with tris(1,3-dichloro-2-propyl)phosphate co-treated with santicizer 148 co-treated with 2-ethylhexyldiphenylphosphate co-treated with tributyl phosphate] results in increased expression of CYP19A1 mRNA (PMID 38603619)
- [tris(2-butoxyethyl) phosphate co-treated with tri-(2-chloroisopropyl)phosphate co-treated with tris(1,3-dichloro-2-propyl)phosphate co-treated with santicizer 148 co-treated with 2-ethylhexyldiphenylphosphate co-treated with tributyl phosphate] inhibits the reaction [Bucladesine results in increased expression of HMGCR mRNA] (PMID 38603619)
- PPARG protein affects the reaction [2-ethylhexyldiphenylphosphate results in increased expression of HSD3B1 mRNA] (PMID 28282128)
- 2-ethylhexyldiphenylphosphate results in decreased activity of and results in decreased phosphorylation of IGF1R protein (PMID 35503735)
- 2-ethylhexyldiphenylphosphate inhibits the reaction [T0901317 results in increased activity of NR1H2 protein] (PMID 31724879)
- [Dust results in increased abundance of 2-ethylhexyldiphenylphosphate] inhibits the reaction [T0901317 results in increased activity of NR1H2 protein] (PMID 31724879)
- 2-ethylhexyldiphenylphosphate inhibits the reaction [T0901317 results in increased activity of NR1H3 protein] (PMID 31724879)
- [Dust results in increased abundance of 2-ethylhexyldiphenylphosphate] inhibits the reaction [T0901317 results in increased activity of NR1H3 protein] (PMID 31724879)
- [tris(2-butoxyethyl) phosphate co-treated with tri-(2-chloroisopropyl)phosphate co-treated with tris(1,3-dichloro-2-propyl)phosphate co-treated with santicizer 148 co-treated with 2-ethylhexyldiphenylphosphate co-treated with tributyl phosphate] inhibits the reaction [Bucladesine results in increased expression of STAR mRNA] (PMID 38603619)
- [tris(2-butoxyethyl) phosphate co-treated with tri-(2-chloroisopropyl)phosphate co-treated with tris(1,3-dichloro-2-propyl)phosphate co-treated with santicizer 148 co-treated with 2-ethylhexyldiphenylphosphate co-treated with tributyl phosphate] results in increased expression of STAR mRNA (PMID 38603619)

Effects on cell and tissue processes:
- 2-ethylhexyldiphenylphosphate results in decreased amniotic stem cell differentiation, in Human Embryonic Stem Cells, Embryoid Bodies (PMID 37027338)
- 2-ethylhexyldiphenylphosphate results in decreased cell migration, in Neural Crest, Cells, Cultured (PMID 33969458)
- 2-ethylhexyldiphenylphosphate results in decreased cell migration, in Oligodendroglia, Cells, Cultured (PMID 33969458)
- 2-ethylhexyldiphenylphosphate results in decreased cell population proliferation, in Trophoblasts, Organoids (PMID 35503735)
- [2-ethylhexyldiphenylphosphate results in decreased cell population proliferation] which results in decreased expression of MKI67 protein, in Trophoblasts, Organoids (PMID 35503735)
- [2-ethylhexyldiphenylphosphate results in decreased DNA biosynthetic process] which results in decreased cell population proliferation, in Fetus, Neural Stem Cells, Cells, Cultured (PMID 33969458)
- 2-ethylhexyldiphenylphosphate results in decreased cellular metabolic process, in Neural Crest, Cells, Cultured (PMID 33969458)
- 2-ethylhexyldiphenylphosphate affects cellular respiration, in Trophoblasts, Organoids, Mitochondria (PMID 35503735)
- 2-ethylhexyldiphenylphosphate results in increased cellular response to DNA damage stimulus, in A549 Cells (PMID 30981936)
- 2-ethylhexyldiphenylphosphate results in decreased DNA biosynthetic process, in Fetus, Neural Stem Cells, Cells, Cultured (PMID 33969458)
- 2-ethylhexyldiphenylphosphate results in increased DNA biosynthetic process, in A549 Cells (PMID 30981936)
- 2-ethylhexyldiphenylphosphate affects estrogen metabolic process, in Trophoblasts, Organoids (PMID 35503735)
- [2-ethylhexyldiphenylphosphate affects estrogen metabolic process] which results in decreased abundance of Estradiol, in Trophoblasts, Organoids (PMID 35503735)
- [2-ethylhexyldiphenylphosphate affects glucose metabolic process] which results in decreased abundance of Blood Glucose, in Plasma (PMID 37042841)
- 2-ethylhexyldiphenylphosphate affects mitotic cell cycle, in A549 Cells (PMID 30981936)
- [2-ethylhexyldiphenylphosphate affects mitotic cell cycle] which results in decreased mitotic S phase, in A549 Cells (PMID 30981936)
- 2-ethylhexyldiphenylphosphate results in decreased oligodendrocyte differentiation, in Fetus, Neural Stem Cells, Cells, Cultured (PMID 33969458)
- [[tris(2-butoxyethyl) phosphate co-treated with tri-(2-chloroisopropyl)phosphate co-treated with tris(1,3-dichloro-2-propyl)phosphate co-treated with santicizer 148 co-treated with 2-ethylhexyldiphenylphosphate co-treated with tributyl phosphate] results in increased positive regulation of estradiol secretion] which results in increased abundance of Estradiol, in Granulosa Cells, Cell Line, Tumor (PMID 38603619)
- [[tris(2-butoxyethyl) phosphate co-treated with tri-(2-chloroisopropyl)phosphate co-treated with tris(1,3-dichloro-2-propyl)phosphate co-treated with santicizer 148 co-treated with 2-ethylhexyldiphenylphosphate co-treated with tributyl phosphate] results in increased positive regulation of progesterone secretion] which results in increased abundance of Progesterone, in Granulosa Cells, Cell Line, Tumor (PMID 38603619)
- [[tris(2-butoxyethyl) phosphate co-treated with tri-(2-chloroisopropyl)phosphate co-treated with tris(1,3-dichloro-2-propyl)phosphate co-treated with santicizer 148 co-treated with 2-ethylhexyldiphenylphosphate co-treated with tributyl phosphate] results in increased positive regulation of reactive oxygen species biosynthetic process] which results in increased abundance of Reactive Oxygen Species, in Granulosa Cells, Cell Line, Tumor (PMID 38603619)
- 2-chloro-5-nitrobenzanilide inhibits the reaction [2-ethylhexyldiphenylphosphate results in increased progesterone biosynthetic process], in Placenta, Cell Line, Tumor (PMID 28282128)
- 2-ethylhexyldiphenylphosphate results in increased progesterone biosynthetic process, in Placenta, Cell Line, Tumor (PMID 28282128)
- 2-ethylhexyldiphenylphosphate results in increased reactive oxygen species biosynthetic process, in A549 Cells, Mitochondria (PMID 30981936)
- 2-ethylhexyldiphenylphosphate affects regulation of mitochondrial membrane potential, in A549 Cells, Mitochondria (PMID 30981936)
- 2-ethylhexyldiphenylphosphate results in increased superoxide anion generation, in A549 Cells, Mitochondria (PMID 30981936)
